Pathway: malonyl-CoA biosynthesis
Organism: Listeria innocua serovar 6a (strain ATCC BAA-680 / CLIP 11262)

Class: Lipid metabolism

Sub-pathway: malonyl-CoA from acetyl-CoA
Step 1 of 1: Acetyl-coenzyme A carboxylase carboxyl transferase subunit alpha, gene accA (lin1607), UniProt Q92BE3, EC 2.1.3.15
  N(6)-carboxybiotinyl-L-lysyl-[protein] + acetyl-CoA = N(6)-biotinyl-L-lysyl-[protein] + malonyl-CoA [RHEA:54728]
  Location: Cytoplasm
  Evidence for the pathway: by sequence model
Step 1 of 1: Acetyl-coenzyme A carboxylase carboxyl transferase subunit beta, gene accD (lin1608), UniProt Q92BE2, EC 2.1.3.15
  N(6)-carboxybiotinyl-L-lysyl-[protein] + acetyl-CoA = N(6)-biotinyl-L-lysyl-[protein] + malonyl-CoA [RHEA:54728]
  Cofactors: Zn(2+)
  Location: Cytoplasm
  Evidence for the pathway: by sequence model
